Pathway: tRNA modification
Organism: Legionella pneumophila (strain Corby)

Class: tRNA modification

Member: tRNA-cytidine(32) 2-sulfurtransferase, gene ttcA (LPC_2596), UniProt A5IGL1, EC 2.8.1.-
  cytidine(32) in tRNA + S-sulfanyl-L-cysteinyl-[cysteine desulfurase] + AH2 + ATP => 2-thiocytidine(32) in tRNA + L-cysteinyl-[cysteine desulfurase] + A + AMP + diphosphate + H(+) [RHEA:57048]
  Cofactors: Mg(2+), [4Fe-4S] cluster
  Location: Cytoplasm
  Function: Catalyzes the ATP-dependent 2-thiolation of cytidine in position 32 of tRNA, to form 2-thiocytidine (s(2)C32). The sulfur atoms are provided by the cysteine/cysteine desulfurase (IscS) system.
  Evidence for the pathway: by sequence model
